agar degradation locus of Colwellia echini A3 (PUL0652)

Experimentally studied polysaccharide utilization locus (dbCAN-PUL).
Substrate: agar
Direction: degradation
Organism: Colwellia echini A3
Genome: NZ_PJAI02000001.1, 312864-408665
Loci: CWS31_RS01305-CWS31_RS01575 (CWS31_001305-CWS31_001575)
Evidence: RNA-Seq, enzyme activity assay, thin layer chromatography, liquid chromatography, mass spectrometry
PMID: 33811026
CAZyme families: CBM35|GH2,CBM6|GH96,CBM6|GH96,GH50,GH50,GH50,GH29|CBM13,GH50,GH86,GH117
Paper: A Novel Auxiliary Agarolytic Pathway Expands Metabolic Versatility in the Agar-Degrading Marine Bacterium Colwellia echini A3(T). 33811026, Appl Environ Microbiol. 2021 May 26;87(12):e0023021. doi: 10.1128/AEM.00230-21. Epub 2021 May 26.

Marine microorganisms encode a complex repertoire of carbohydrate-active enzymes (CAZymes) for the catabolism of algal cell wall polysaccharides. While the core enzyme cascade for degrading agar is conserved across agarolytic marine bacteria, gain of novel metabolic functions can lead to the evolutionary expansion of the gene repertoire. Here, we describe how two less-abundant GH96 alpha-agarases harbored in the agar-specific polysaccharide utilization locus (PUL) of Colwellia echini strain A3(T) facilitate the versatility of the agarolytic pathway. The cellular and molecular functions of the alpha-agarases examined by genomic, transcriptomic, and biochemical analyses revealed that alpha-agarases of C. echini A3(T) create a novel auxiliary pathway. alpha-Agarases convert even-numbered neoagarooligosaccharides to odd-numbered agaro- and neoagarooligosaccharides, providing an alternative route for the depolymerization process in the agarolytic pathway. Comparative genomic analysis of agarolytic bacteria implied that the agarolytic gene repertoire in marine bacteria has been diversified during evolution, while the essential core agarolytic gene set has been conserved. The expansion of the agarolytic gene repertoire and novel hydrolytic functions, including the elucidated molecular functionality of alpha-agarase, promote metabolic versatility by channeling agar metabolism through different routes. IMPORTANCEColwellia echini A3(T) is an example of how the gain of gene(s) can lead to the evolutionary expansion of agar-specific polysaccharide utilization loci (PUL). C. echini A3(T) encodes two alpha-agarases in addition to the core beta-agarolytic enzymes in its agarolytic PUL. Among the agar-degrading CAZymes identified so far, only a few alpha-agarases have been biochemically characterized. The molecular and biological functions of two alpha-agarases revealed that their unique hydrolytic pattern leads to the emergence of auxiliary agarolytic pathways. Through the combination of transcriptomic, genomic, and biochemical evidence, we elucidate the complete alpha-agarolytic pathway in C. echini A3(T). The addition of alpha-agarases to the agarolytic enzyme repertoire might allow marine agarolytic bacteria to increase competitive abilities through metabolic versatility.

Genes in order:

CWS31_RS01305, 1-2574 (+): CAZyme, CBM35 + GH2
CWS31_RS01310, 2663-4225 (+): transporter, TC 2.A.21.3.2
CWS31_RS01315, 4454-6742 (+)
fdhD, 6923-7663 (+)
CWS31_RS01325, 7963-10251 (+): transporter, TC 3.D.1.9.2
CWS31_RS01330, 10327-11004 (+)
CWS31_RS01335, 11705-15667 (+): CAZyme, CBM6 + GH96
CWS31_RS01340, 16275-19781 (+): CAZyme, CBM6 + GH96
CWS31_RS01345, 19929-21002 (-)
CWS31_RS01350, 21138-21899 (-)
CWS31_RS01355, 22166-23785 (-): transporter, TC 2.A.1.1.55
CWS31_RS01360, 24329-26698 (+): CAZyme, GH50
CWS31_RS01365, 26688-29012 (+): CAZyme, GH50
CWS31_RS01370, 29131-30843 (+)
CWS31_RS01375, 31299-33680 (+): CAZyme, GH50
CWS31_RS01380, 33782-35347 (+): CAZyme, GH29 + CBM13
CWS31_RS01385, 35689-35799 (+)
CWS31_RS01390, 35800-37086 (-): signal transduction protein, SBP_bac_1
CWS31_RS01395, 37398-38168 (-): transcription factor, TrmB
CWS31_RS01400, 38683-39795 (+)
CWS31_RS01405, 39808-40830 (+)
CWS31_RS01410, 40879-41643 (+)
aldA, 41650-43113 (+)
CWS31_RS01420, 43396-47793 (+)
CWS31_RS01430, 48416-49960 (+)
CWS31_RS01435, 50207-51625 (-)
CWS31_RS01440, 51700-53127 (-)
CWS31_RS01445, 53215-53910 (-)
CWS31_RS01450, 54149-54889 (-)
CWS31_RS01455, 54906-56459 (-)
CWS31_RS01460, 56587-59361 (-): transporter, TC 1.B.14.12.1
CWS31_RS01465, 59941-61062 (-)
CWS31_RS01470, 61588-62202 (-): transcription factor, GntR,DBD-SUPERFAMILY + 0039384
CWS31_RS01475, 62524-64890 (-): CAZyme, GH50
CWS31_RS01480, 65363-69040 (+): transporter, TC 1.B.14.12.2
CWS31_RS01485, 69105-71249 (+)
CWS31_RS01490, 71711-73261 (+)
CWS31_RS01495, 73294-74013 (+)
CWS31_RS01500, 74228-76675 (-): CAZyme, GH86
CWS31_RS01505, 76920-77339 (-)
CWS31_RS01510, 77342-78337 (-): transporter, TC 3.A.1.2.15
CWS31_RS01515, 78347-79369 (-): transporter, TC 3.A.1.2.14
CWS31_RS01520, 79398-80909 (-): transporter, TC 3.A.1.2.23
CWS31_RS01525, 80980-81939 (-): transporter, TC 3.A.1.2.25
CWS31_RS01530, 82130-85222 (-)
CWS31_RS01535, 85563-86504 (+): signal transduction protein, PfkB
CWS31_RS01540, 86685-87770 (+): CAZyme, GH117
CWS31_RS01545, 87954-88994 (+)
galK, 89004-90170 (+)
galE, 90170-91195 (+)
CWS31_RS01560, 91195-92178 (+)
CWS31_RS01565, 92831-93991 (+)
CWS31_RS01570, 94069-94377 (+)
CWS31_RS01575, 94543-95802 (+): signal transduction protein, Pyr_redox_2